# CDP
KEGG compound C00112
Also called: Cytidine 5'-diphosphate; Cytidine diphosphate

Properties:
* Formula: C9H15N3O11P2
* Exact mass: 403.0182
* Mol weight: 403.18

Reactions:
* RNA + Orthophosphate <=> RNA + CDP (R00440, EC 2.7.7.8)
* ATP + CMP <=> ADP + CDP (R00512, EC 2.7.4.14, 2.7.4.25)
* CDP + H2O <=> CMP + Orthophosphate (R00514, EC 3.6.1.5)
* CTP + H2O <=> CDP + Orthophosphate (R00569, EC 3.6.1.5)
* ATP + CDP <=> ADP + CTP (R00570, EC 2.7.4.6)
* CTP + Pyruvate <=> CDP + Phosphoenolpyruvate (R00572, EC 2.7.1.40)
* CTP + D-Fructose 6-phosphate <=> CDP + D-Fructose 1,6-bisphosphate (R00767, EC 2.7.1.11)
* CTP + Dolichol <=> CDP + Dolichyl phosphate (R01018, EC 2.7.1.108)
* dCDP + Thioredoxin disulfide + H2O <=> Thioredoxin + CDP (R02024, EC 1.17.4.1)
* CTP + D-Tagatose 6-phosphate <=> CDP + D-Tagatose 1,6-bisphosphate (R03237, EC 2.7.1.11)
* CDP-abequose + alpha-D-Mannosyl-(1->4)-alpha-L-rhamnosyl-(1->3)-alpha-D-galactosyl-diphosphoundecaprenol <=> CDP + alpha-D-Abequosyl-(1->3)-alpha-D-mannosyl-(1->4)-alpha-L-rhamnosyl-(1->3)-alpha-D-galactosyl-diphosphoundecaprenol (R04581, EC 2.4.1.60)
* CTP + Riboflavin <=> CDP + FMN (R08574, EC 2.7.1.161)
* (2E,6E)-Farnesol + CTP <=> trans,trans-Farnesyl phosphate + CDP (R09849, EC 2.7.1.216)
* trans,trans-Farnesyl phosphate + CTP <=> trans,trans-Farnesyl diphosphate + CDP (R09850, EC 2.7.4.32)
* CTP + 1,2-Diacyl-sn-glycerol <=> CDP + Phosphatidate (R09944, EC 2.7.1.174)
* CTP + Phytol <=> CDP + Phytyl phosphate (R10659, EC 2.7.1.182)
* CDP-abequose + G13155 <=> CDP + G13161 (R12744, EC 2.4.1.382)

Pathways:
* Pyrimidine metabolism (map00240)
* Metabolic pathways (map01100)
* Nucleotide metabolism (map01232)
* Biosynthesis of cofactors (map01240)

Modules:
* Pyrimidine ribonucleotide biosynthesis, UMP => UDP/UTP,CDP/CTP (M00052)
* Deoxyribonucleotide biosynthesis, ADP/GDP/CDP/UDP => dATP/dGTP/dCTP/dUTP (M00053)

Classification:
* Compounds with biological roles > Nucleic acids > Nucleotides > Ribonucleotides

Cross-references:
* CAS: 63-38-7
* PubChem: 3412
* PDB-CCD: CDP[PDBj]
* NIKKAJI: J150.290E
